Pathway: FMN biosynthesis
Organism: Schizosaccharomyces pombe (strain 972 / ATCC 24843) (Fission yeast)

Class: Cofactor biosynthesis

Sub-pathway: FMN from riboflavin (ATP route)
Step 1 of 1: Riboflavin kinase, gene fmn1, UniProt O74866, EC 2.7.1.26
  riboflavin + ATP = FMN + ADP + H(+) [RHEA:14357]
  Cofactors: Zn(2+)
